Reaction catalysed:
- cyclo(L-tyrosyl-L-tyrosyl) + 2 reduced [2Fe-2S]-[ferredoxin] + O2 + 2 H(+) = mycoclysin + 2 oxidized [2Fe-2S]-[ferredoxin] + 2 H2O
Rhea reactions: cyclo(L-tyrosyl-L-tyrosyl) + 2 reduced [2Fe-2S]-[ferredoxin] + O2 + 2 H(+) = mycoclysin + 2 oxidized [2Fe-2S]-[ferredoxin] + 2 H2O (RHEA:35547)
Cofactors recorded on its proteins: heme (2)

Swiss-Prot proteins (2 in 2 organisms):
- Mycobacterium tuberculosis (strain ATCC 25618 / H37Rv): cyp121 (P9WPP7)
- Mycobacterium tuberculosis (strain CDC 1551 / Oshkosh): cyp121 (P9WPP6)

This is EC 1.14.19.70, mycocyclosin synthase.
Other names: CYP121
Class: Oxidoreductases (EC 1.-.-.-) > Acting on paired donors, with incorporation or reduction of molecular oxygen. The oxygen incorporated need not be derived from O2 (EC 1.14.-.-) > With oxidation of a pair of donors resulting in the reduction of molecular oxygen to two molecules of water (EC 1.14.19.-)
Comments:
- A cytochrome P450 (heme-thiolate) protein from the bacterium Mycobacterium tuberculosis catalyzing an oxidative reaction that does not incorporate oxygen into the product.
- Formerly EC 1.14.21.9.
